Reaction: ubiquinone-10 [side 1] = ubiquinone-10 [side 2]
Mass and charge balanced. Transport between compartments.
Compounds:
- ubiquinone-10 (MNXM1364539; chebi:46245), C59H90O4, charge 0, SMILES COC1=C(OC)C(=O)C(C/C=C(\C)CC/C=C(\C)CC/C=C(\C)CC/C=C(\C)CC/C=C(\C)CC/C=C(\C)CC/C=C(\C)CC/C=C(\C)CC/C=C(\C)CCC=C(C)C)=C(C)C1=O

The same reaction in each source database:
- BiGG: Ubiquinone-10 [cytosol] = Ubiquinone-10 [extracellular]
- BiGG: Ubiquinone-10 [model boundary] = Ubiquinone-10 [extracellular]
- BiGG: Ubiquinone-10 [mitochondrion] = Ubiquinone-10 [cytosol]
- VMH: ubiquinone-10 [extracellular] => ubiquinone-10 [cytosol]
- VMH: ubiquinone-10 [cytosol] => ubiquinone-10 [mitochondrion]

Names: Transport of q10; Exchange reaction for ubiquinone; Transport of ubiquinone into mitochondria

Source identifiers: BiGG Coqe, BiGG EX_q10_e, BiGG q10tm, VMH Coqe, VMH q10tm
MetaNetX MNXR97066
